CTP biosynthesis via salvage pathway in Shewanella sp. (strain MR-4)

Class: Pyrimidine metabolism

Sub-pathway: CTP from cytidine
Step 1 of 3: Uridine kinase, gene udk (Shewmr4_1657), UniProt Q0HJN4, EC 2.7.1.48
  uridine + ATP = UMP + ADP + H(+) [RHEA:16825]
  cytidine + ATP = CMP + ADP + H(+) [RHEA:24674]
  Location: Cytoplasm
  Evidence for the pathway: by sequence model
